D-erythro-D-gluco-octose alpha-1-phosphate (cpd31853) in ModelSEED biochemistry

formula C8H15O11P, charge -2, mass 318.174; SMILES O=P([O-])([O-])O[C@H]1OC([C@H](O)[C@H](O)CO)[C@@H](O)[C@H](O)[C@H]1O; InChIKey LQHWLLHAURDBAQ-DYFRRQRXSA-L

Synonyms: D-erythro-alpha-D-gluco-octopyranose1-phosphate; D-erythro-alpha-D-gluco-octose1-phosphate; octose 1-phosphate

MetaCyc CPD-17018

Formed in:
- H2O + D-erythro-D-gluco-octose alpha-1,8-bisphosphate <=> Phosphate + D-erythro-D-gluco-octose alpha-1-phosphate (rxn41066)
Consumed in:
- GTP + H+ + D-erythro-D-gluco-octose alpha-1-phosphate <=> PPi + GDP-D-alpha-D-octose (rxn46973)